Reduced, Ability to attract spawning mates
Key event 674, AOP-Wiki

Level of organisation: Individual
Component: process attraction-related behavior (NBO:0000280), action decreased
Upstream events: Reduced, Spawning behavior; Reduced, Pheromone release
Downstream events: Reduced, Reproductive Success

Part of:
- Cyclooxygenase inhibition leading to reproductive dysfunction via inhibition of female spawning behavior (AOP 100, as key event)
- Cyclooxygenase inhibition leading to reproductive dysfunction via inhibition of pheromone release (AOP 101, as key event)